Pebp4 mouse PMID:36120358
Organism: Mus musculus
Type: Gene Ontology causal activity model

Activities in causal order:
1. activity of Pebp4 [mutant phenotype: PMID 36120358]
   is causally upstream of or within canonical NF-kappaB signal transduction [mutant phenotype: PMID 36120358]

2. activity of Pebp4 [mutant phenotype: PMID 36120358]
   is causally upstream of or within step 3 (connective tissue replacement involved in inflammatory response wound healing) [mutant phenotype: PMID 36120358]

3. connective tissue replacement involved in inflammatory response wound healing
   happens during: response to tetrachloromethane [PMID 36120358]
   occurs in: liver [PMID 36120358]

4. activity of Pebp4 [mutant phenotype: PMID 36120358]
   is causally upstream of or within protein phosphorylation [mutant phenotype: PMID 36120358]

5. activity of Pebp4 [mutant phenotype: PMID 36120358]
   is causally upstream of or within gene expression [mutant phenotype: PMID 36120358]

Gene products: Pebp4